Curated chemical-gene interactions, Comparative Toxicogenomics Database
Organism: Homo sapiens

The compound results in increased activity of protein:
- CNR1, CNR2 (PMID 27779402)

Interactions in context:
- the compound promotes the reaction [ARRB2 protein binds to CNR1 protein] (PMID 27779402)
- the compound promotes the reaction [ARRB2 protein binds to CNR2 protein] (PMID 27779402)
- the compound inhibits the reaction [3-(2-hydroxy-4-(1,1-dimethylheptyl)phenyl)-4-(3-hydroxypropyl)cyclohexanol binds to and results in increased activity of CNR1 protein] (PMID 27429655)
- the compound inhibits the reaction [[3-(2-hydroxy-4-(1,1-dimethylheptyl)phenyl)-4-(3-hydroxypropyl)cyclohexanol binds to and results in increased activity of CNR1 protein] inhibits the reaction [Colforsin results in increased chemical synthesis of Cyclic AMP]] (PMID 27429655)
- the compound inhibits the reaction [3-(2-hydroxy-4-(1,1-dimethylheptyl)phenyl)-4-(3-hydroxypropyl)cyclohexanol binds to CNR1 protein] (PMID 29113898)
- the compound inhibits the reaction [3-(2-hydroxy-4-(1,1-dimethylheptyl)phenyl)-4-(3-hydroxypropyl)cyclohexanol binds to and results in increased activity of CNR2 protein] (PMID 27429655)
- the compound inhibits the reaction [[3-(2-hydroxy-4-(1,1-dimethylheptyl)phenyl)-4-(3-hydroxypropyl)cyclohexanol binds to and results in increased activity of CNR2 protein] inhibits the reaction [Colforsin results in increased chemical synthesis of Cyclic AMP]] (PMID 27429655)
- the compound inhibits the reaction [3-(2-hydroxy-4-(1,1-dimethylheptyl)phenyl)-4-(3-hydroxypropyl)cyclohexanol binds to CNR2 protein] (PMID 29113898)
- the compound inhibits the reaction [lysophosphatidylinositol binds to and results in increased activity of GPR55 protein] (PMID 27429655)

Effects on cell and tissue processes:
- the compound inhibits the reaction [[lysophosphatidylinositol binds to and results in increased activity of GPR55 protein] which results in increased desensitization of G protein-coupled receptor signaling pathway by arrestin], in CHO Cells (PMID 27429655)

Compound: (4-ethyl-1-naphthalenyl)(1-(5-fluoropentyl)-1H-indol-3-yl)methanone (MeSH C000611379)
